Reaction: 1-Acyl-sn-glycero-3-phosphoethanolamine (MNXM1107785) + H2O (WATER) = sn-glycero-3-phosphoethanolamine (MNXM734941) + Fatty acid (MNXM739606)
Not balanced or not checked.
Compounds:
- 1-Acyl-sn-glycero-3-phosphoethanolamine (MNXM1107785; keggC:C04438), C6H13NO7P*, charge 0, SMILES [*]C(=O)OC[C@@H](O)COP(=O)(O)OCCN
- H2O (WATER; mnx:WATER), H2O, charge 0, SMILES [H]O[H]
- sn-glycero-3-phosphoethanolamine (MNXM734941; chebi:143890), C5H14NO6P, charge 0, SMILES [NH3+]CCOP(=O)([O-])OC[C@H](O)CO
- Fatty acid (MNXM739606; keggC:C00162), CHO2*, charge 0, SMILES [*]C(=O)O

The same reaction in each source database:
- KEGG: 1-Acyl-sn-glycero-3-phosphoethanolamine + H2O <=> Fatty acid + sn-Glycero-3-phosphoethanolamine

Names: 1-acyl-sn-glycero-3-phosphoethanolamine aldehydohydrolase; lysophospholipase
EC numbers: 3.1.1.5 (lysophospholipase)
Source identifiers: KEGG R03416
MetaNetX MNXR148147
